Schematic diagram depicts the GluN2B-contaning NMDA receptor/ERK1/2 signaling pathway underlying the preventive analgesic effect of pre-emptive intravenous propofol on formalin-induced inflammatory pain
Propofol produces preventive analgesia via GluN2B-containing NMDA receptor/ERK1/2 signaling pathway in a rat model of inflammatory pain. Qiu Qiu, et al. Mol Pain. 2017;13:1744806917737462. PMC5644366, F6

Schematic diagram depicts the GluN2B-contaning NMDA receptor/ERK1/2 signaling pathway underlying the preventive analgesic effect of pre-emptive intravenous propofol on formalin-induced inflammatory pain. Formalin injection results in the upregulation of phosphorylated GluN2B-contaning NMDA receptor, which subsequently induces an increase in calcium influx and activates ERK1/2 and p38 MAPK signal transduction pathways. Pre-emptive intravenous propofol inhibits the formalin-induced activation of spinal GluN2B that, through decreasing calcium influx, blocks ERK1/2 activation, and thereby reduces pain hypersensitivity following nociceptive stimulation. P: phosphorylation; Glu: glutamate.

Text mining of the figure suggests these Homo sapiens genes: MAPK11, MAPK12, MAPK1, MAPK3, GRIN2B, MAPK14, MAPK13, MAPK9, GRIN1
